SWI/SNF chromatin remodelers

Organism: Homo sapiens
Source: Reactome R-HSA-9932451

Parent pathway: ATP-dependent chromatin remodelers
Contains the pathways:
- Formation of the embryonic stem cell BAF (esBAF) complex
- Formation of neuronal progenitor and neuronal BAF (npBAF and nBAF)
- Formation of the polybromo-BAF (pBAF) complex
- Formation of the canonical BAF (cBAF) complex
- Formation of the non-canonical BAF (ncBAF) complex

Mammalian SWI/SNF complexes are ATP-dependent chromatin remodellers with a central catalytic ATPase consisting of either SMARCA2 (also known as BRM) or SMARCA4 (BRG1), bromodomain-containing proteins that bind acetylated histones (Hassan et al, 2002; Hyun et al, 2024; reviewed in Eustermann et al, 2024). In addition to SMARCA2/4, SWI/SNF complexes also contain varied organizations of 10-14 other proteins, many of which were initially identified as BAFs (BRM/BRG1 associated factors). This module describes the assembly of three well characterized SWI/SNF complexes, the canonical BAF (cBAF), equivalent to the SWI/SNF complex from S. cerevisiae, the polybromo-containing BAF (pBAF) (equivalent to the RSC complex from S. cerevisiae) and the more recently elucidated non-canonical BAF (ncBAF) (He et al, 2020; Mashtalir et al, 2018; Mashtalir et al, 2020; Wang et al, 2022; Yuan et al, 2022; Alpsoy and Dykhuizen, 2018; Michel et al, 2018). All three complexes share catalytic subunits (SMARCA2 or SMARCA4) as well as combinations of 5 other common proteins/protein families (ACTB, ACTL6A/B, BCL7A/B/C, SMARCD1/2/3 and SMARCC1/2) and are additionally distinguished by complex-specific subunits (He et al, 2020; Mashtalir et al, 2018; Wang et al, 2022; Yuan et al, 2022; Alpsoy and Dykhuizen, 2018; Eustermann et al, 2024). In addition to these three complexes, other SWI/SNF complexes have been identified that play tissue-, cell- or developmental-specific roles (see for instance, Lessard et al, 2007; Ho,Ronan et al, 2009; Ho, Jothi et al, 2009; Zhang et al, 2014) but fundamentally all are involved in chromatin assembly or remodelling through alterations of histone-DNA contacts (reviewed in Eustermann et al, 2024; Cenik and Shilatifard, 2021). Mutations in components of SWI/SNF complexes are frequent in cancers and other diseases (Kadoch et al, 2013; reviewed in Mittal and Roberts, 2020; Kadoch and Crabtree, 2015; Cenik and Shilatifard, 2021; Wang and Tang, 2023).
Cryo-EM, cross-linking and gradient sedimentation have revealed the modular organization of mammalian SWI/SNF complexes (He et al, 2020; Mashtalir et al, 2018; Mashtalir et al, 2020). The ATPase module contains most of the catalytic portion of the SMARCA2/4 protein and wraps around the nucleosomal DNA. Closely associated with the catalytic module is a domain consisting of ACTB and ACTL6A/B, as well as SMARCB1 and BCL7 paralogs. A core or base module consisting of the SMARCC dimer and SMARCE1, supplemented by many of the complex-specific subunits, makes contact with the bottom side of the nucleosome (He et al, 2020).
PMID: 36496390, 32958894, 17640523, 29374058, 12419247, 30397315, 26601204, 32303701, 35477757, 19279218, 37031881, 33053319, 30343899, 25241744, 32001526, 38081975, 39511190, 19279220, 23644491

Genes (sub-pathways included) (31): ACTB, ACTL6A, ACTL6B, ARID1A, ARID1B, ARID2, BCL11A, BCL11B, BCL7A, BCL7B, BCL7C, BICRA, BICRAL, BRD7, BRD9, DPF1, DPF2, DPF3, PBRM1, PHF10, SMARCA2, SMARCA4, SMARCB1, SMARCC1, SMARCC2, SMARCD1, SMARCD2, SMARCD3, SMARCE1, SS18, SS18L1